5-methoxyindoleacetic acid
Homo sapiens, Comparative Toxicogenomics Database, MeSH C001736

Effects on cell and tissue processes:
- [bisphenol F affects metabolic process] which affects the abundance of 5-methoxyindoleacetic acid, in Colon (PMID 34774955)
